juvenile hormone III biosynthesis I

Source: MetaCyc pathway diagram

Processes:
1. (2E,6E)-farnesyl diphosphate + H2O => (2E,6E)-farnesyl phosphate + H+ + phosphate
   catalysed by: farnesyl phosphatase (needs or is activated by Mg2+) (inhibited by N-acetyl-S-geranylgeranyl-L-cysteine); BacA [plasma membrane]; geranyl diphosphate phosphohydrolase
2. (2E,6E)-farnesyl phosphate + H2O => phosphate + (2E,6E)-farnesol
   catalysed by: farnesyl phosphatase
3. NADP+ + (2E,6E)-farnesol => NADPH + (2E,6E)-farnesal + H+
   catalysed by: NADP+-dependent farnesol dehydrogenase 1; farnesol dehydrogenase
4. NAD+ + H2O + (2E,6E)-farnesal => NADH + (2E,6E)-farnesoate + 2 H+
   catalysed by: AAEL012162; farnesal dehydrogenase; fatty aldehyde dehydrogenase [peroxisomal membrane]
5. SAM + (2E,6E)-farnesoate => SAH + methyl (2E,6E)-farnesoate
   catalysed by: farnesoic acid carboxyl methyltransferase (needs or is activated by Mn2+) (inhibited by Ca2+, Na+, Cu2+, Zn2+, Fe3+, Fe2+); juvenile hormone acid methyltransferase
6. NADPH + methyl (2E,6E)-farnesoate + H+ + O2 => juvenile hormone III + NADP+ + H2O
   catalysed by: farnesyl methyl ester epoxidase (inhibited by methylene blue, CO); CYP15A1

Identifier: PWY-6575
